HADHB: innate immunity interactions
Curated in InnateDB. Organism: Homo sapiens.

- ADRB2 physically associates with HADHB (physical association). coimmunoprecipitation, epithelial cell, embryonic kidney cell line, PMID 23798571
- CDK2 physically associates with HADHB (physical association). coimmunoprecipitation, embryonic stem cell line, PMID 21319273